SIAH2 (seven in absentia homolog 2 (Drosophila))
Signalling relations curated in SPIKE. Organism: Homo sapiens.

Downstream: SIAH2 inhibits (-) HIPK2 by ubiquitination [Bitomsky 2009, PMID 19788416]
Interacts with: EGLN3 (IP) [PMID 16713569]; POU2AF1 (IP) [PMID 16713569]; PEG3 (IP) [PMID 16713569]; ATN1 (IP) [PMID 16713569]; UBE2I (IP) [PMID 16713569]; VAV1 (IP) [PMID 16713569]; PLCE1 [PMID 17998205]; UBE2L6 (IP) [PMID 16713569]; TRAF2 (IP) [PMID 16713569]; DCC (IP) [PMID 16713569]; CACYBP (IP) [PMID 11389839, 16713569]; SYP (IP) [PMID 16713569]; HIPK3 (IP) [PMID 15231748, 16713569]